Ortholog: 4-phosphopantoate---beta-alanine ligase
KEGG ortholog K09722
Symbol: pps
EC: 6.3.2.36

Reactions catalysed:
* ATP + (R)-4-Phosphopantoate + beta-Alanine <=> AMP + Diphosphate + D-4'-Phosphopantothenate (R09379)

Pathways:
* beta-Alanine metabolism (map00410)
* Pantothenate and CoA biosynthesis (map00770)
* Metabolic pathways (map01100)
* Biosynthesis of cofactors (map01240)

Modules:
* Coenzyme A biosynthesis, archaea, 2-oxoisovalerate => 4-phosphopantoate => CoA (M00914)

Functional classification:
* Enzymes > 6. Ligases > 6.3  Forming carbon-nitrogen bonds > 6.3.2  Acid-D-amino-acid ligases (peptide synthases) > 6.3.2.36  4-phosphopantoate---beta-alanine ligase

Cross-references:
* COG: COG1701

References:
* Yokooji Y et al. Pantoate kinase and phosphopantothenate synthetase, two novel enzymes necessary for CoA biosynthesis in the Archaea. J Biol Chem 284:28137-45 (2009) doi:10.1074/jbc.M109.009696
* Ronconi S et al. A novel isoform of pantothenate synthetase in the Archaea. FEBS J 275:2754-64 (2008) doi:10.1111/j.1742-4658.2008.06416.x
* Katoh H et al. Identification of pantoate kinase and phosphopantothenate synthetase from Methanospirillum hungatei. J Biosci Bioeng 115:372-6 (2013) doi:10.1016/j.jbiosc.2012.10.019
